A lipid-related gene of Arabidopsis thaliana (LIPID MAPS Proteome Database).

GO function: hydrolase activity (IEA)
GO process: lipid metabolic process (IEA)
Domains: Alpha/Beta hydrolase fold; Fungal lipase-like domain

This is AT3G14360, alpha/beta-hydrolases (Arabidopsis thaliana).